(3R)-hydroxy-(15Z,18Z,21Z,24Z,27Z)-triacontapentaenoyl-CoA (cpd40735) in ModelSEED biochemistry

formula C51H80N7O18P3S, charge -4; SMILES CC/C=C\C/C=C\C/C=C\C/C=C\C/C=C\CCCCCCCCCCC[C@@H](O)CC(=O)SCCNC(=O)CCNC(=O)[C@H](O)C(C)(C)COP(=O)([O-])OP(=O)([O-])OC[C@H]1O[C@@H](n2cnc3c(N)ncnc32)[C@H](O)[C@@H]1OP(=O)([O-])[O-]; InChIKey ZFKMTILXBWNELO-YFDUICMCSA-J

Synonyms: (3R,15Z,18Z,21Z,24Z,27Z)-3-hydroxytriacontapentaenoyl-coenzyme A(4-); (R)-3-OH-C30:5(n-3)-CoA(4-); (R)-3-hydroxy-(15Z,18Z,21Z,24Z,27Z)-triacontapentaenoyl-CoA(4-); (R)-3-hydroxy-(15Z,18Z,21Z,24Z,27Z)-triacontapentaenoyl-coenzyme A(4-); 3'-phosphonatoadenosine 5'-{3-[(3R)-3-hydroxy-4-({3-[(2-{[(3R,15Z,18Z,21Z,24Z,27Z)-3-hydroxytriaconta-15,18,21,24,27-pentaenoyl]sulfanyl}ethyl)amino]-3-oxopropyl}amino)-2,2-dimethyl-4-oxobutyl] diphosphate}; D-3-hydroxy-(15Z,18Z,21Z,24Z,27Z)-triacontapentaenoyl-CoA(4-)

ChEBI 76470

Formed in:
- NADPH + H+ + 3-oxo-(15Z,18Z,21Z,24Z,27Z)-triacontapentaenoyl-CoA <=> NADP + (3R)-hydroxy-(15Z,18Z,21Z,24Z,27Z)-triacontapentaenoyl-CoA (rxn50997)
Consumed in:
- (3R)-hydroxy-(15Z,18Z,21Z,24Z,27Z)-triacontapentaenoyl-CoA <=> H2O + (2E,15Z,18Z,21Z,24Z,27Z)-triacontahexaenoyl-CoA (rxn50998)